EDA signaling in hair follicle development
Ectodysplasin regulates the lymphotoxin-β pathway for hair differentiation. Chang-Yi Cui, et al. Proc Natl Acad Sci U S A. 2006 Jun 13;103(24):9142-9147. PMC1482580, F4

Schematic representation of EDA signaling in hair follicle development. EDA-A1 or EDA-A5 (ref. ) activate the canonical NF-κB pathway via EDAR and p65/p50, which then signal to Wnt and BMP pathways and their antagonists for hair follicle induction, to Shh and its inhibitors for hair follicle growth, and to the alternative NF-κB pathway, involving LTβ and RelB, for hair-type differentiation. +, positive up-regulation; −, negative regulation (suppression).

Automatic matches of the figure's words to Homo sapiens gene names (unchecked): EDARADD, EDAR, DKK1, DKK4, SOSTDC1, SHH, RELB, LTB
Automatic matches of the figure's words to Mus musculus gene names (unchecked): Edaradd, Edar, Dkk1, Dkk4, Sostdc1, Shh, Relb, Ltb
